Kinase: KSR1 (kinase suppressor of ras 1)
Species: Homo sapiens
Database: PhosphoSitePlus kinase-substrate dataset
Notation: residue and position, then seven residues on each side, with modifiable residues in lower case

Substrates (1):
- RAF1 (Raf-1 proto-oncogene, serine/threonine kinase): T269 NVHMVsttLPVDSRM (in vivo and in vitro)
